S-adenosylmethioninamine biosynthesis in Escherichia coli O9:H4 (strain HS)

Class: Amine and polyamine biosynthesis

Sub-pathway: S-adenosylmethioninamine from S-adenosyl-L-methionine
Step 1 of 1: S-adenosylmethionine decarboxylase proenzyme, gene speD (EcHS_A0124), UniProt A7ZW69, EC 4.1.1.50
  S-adenosyl-L-methionine + H(+) = S-adenosyl 3-(methylsulfanyl)propylamine + CO2 [RHEA:15981]
  Cofactors: pyruvate
  Function: Catalyzes the decarboxylation of S-adenosylmethionine to S-adenosylmethioninamine (dcAdoMet), the propylamine donor required for the synthesis of the polyamines spermine and spermidine from the diamine putrescine.
  Evidence for the pathway: by sequence model
